GRB7: pathway-derived functional interactions
Reactome functional interaction network. Organism: Homo sapiens.

GRB7 is acted on by [catalysis, same complex, shared input] ANGPT1.
GRB7 is functionally linked, without direction, to [same complex, shared input] ARTN, EFNB1, EFNB2, EFNB3, EPHB1, ERBB2, ERBB3, FYN, GDNF, GFRA1, GFRA2, GFRA3, GFRA4, KIT, KITLG, NRG1, NRG2, NRTN, PDGFA, PDGFB, PDGFRA, PDGFRB, PSPN, PTK2, RET, RND1, SRC, TEK, YES1.
GRB7 is functionally linked, without direction, to [shared input] GRB10.